MNXR145863: (S)-limonene,[reduced NADPH---hemoprotein reductase]:oxygen oxidoreductase (7-hydroxylating)

Reaction: (4S)-limonene + [Reduced NADPH---hemoprotein reductase] + O2 = [Oxidized NADPH---hemoprotein reductase] + (4S)-perillyl alcohol + H2O
Not balanced or not checked.
EC numbers: 1.14.14.52 ((S)-limonene 7-monooxygenase)

The same reaction in each source database:
- KEGG R02470 ((S)-limonene,[reduced NADPH---hemoprotein reductase]:oxygen oxidoreductase (7-hydroxylating)): (S)-Limonene + [Reduced NADPH---hemoprotein reductase] + Oxygen <=> (-)-Perillyl alcohol + [Oxidized NADPH---hemoprotein reductase] + H2O
